Pathway figure: Hyperbaric Oxygen Influences Chronic Wound Healing – a Cellular Level Review
Paper: Hyperbaric Oxygen Influences Chronic Wound Healing – a Cellular Level Review. Jiří RŮŽIČKA, et al. Physiol Res. 2021 Dec;70(Suppl 3):S261-S273. PMC8884396, F1

Caption: Regulatory chain of HIF-1 signal protein degradation in relation to HBOT, ROS, HSPs and hypoxia. HIF-1 hypoxia inducible factor-1; HSPs heat shock proteins; PH VHL degradation pathway via prolyl hydroxylases and von Hippel Lindau tumor suppressor protein; RACK, E3 UBIQUITIN degradation pathways through activated protein kinase C receptor and E3 ubiquitin ligase; up- and down-regulations are color-coded. Hypoxia directly stimulates HIF-1 gene expression, degradation of which is also oxygen dependent via PH vHL pathway. Other degradation pathways (RACK, E3 ubiquitin ligase) are oxygen-independent; however, they seem to be inhibited by ROS. HBOT does not interfere with HIF-1 synthesis, but it might contribute to its stabilization, not only through ROS-regulated pathways, but also via activation of HSP binding to HIF-1 that further stabilizes HIF-1 thereby increasing its intracellular levels.
